Micro plastic effect on reproduction
Adverse outcome pathway 594, AOP-Wiki. Short name: microplastic

Events in order:
1. Molecular initiating event: Activation of oxidative stress pathway [molecular level]
2. Key event: Activation, 3-hydroxy-3-methylglutaryl-CoA reductase gene [cellular level]
3. Adverse outcome: Reproductive failure [individual level]